Caption: In the majority of bacteria, MTA is first converted by MTA/SAH nucleosidase into methylthioribose (MTR). In species with a complete methionine salvage cycle, MTR is subsequently phosphorylated by MTR kinase to 5-methylthioribose-1-phosphate (MTRP). The thiomethyl group from MTRP is recycled in a multistep pathway back to methionine. This critical amino acid is also produced as a byproduct by SAM radical enzyme reactions during synthesis of vitamins and other metabolites. The byproduct, 5′dADO, is also a substrate of MTA/SAH nucleosidase and this enzymatic reaction produces 5′deoxyribose and adenine. In eukaryotes and some environmental bacteria, MTA is catabolized by MTA phosphorylase to MTRP in a single step, which is then converted through the same enzymatic steps to methionine. A ribbon diagram of the MTA/SAH nucleosidase with bound substrate, MTA, (marked by oval) is shown.
Paper: Methylthioadenosine/S-adenosylhomocysteine nucleosidase, a critical enzyme for bacterial metabolism. Nikhat Parveen, et al. Mol Microbiol. ;79(1):7-20. PMC3057356, F2
Pathway figure: Methylthioadenosine/S-adenosylhomocysteine nucleosidase, a critical enzyme for bacterial metabolism
